Reaction: Gly Gln [side 1] + H(+) [side 1] + ADP [side 1] + phosphate [side 1] = Gly Gln [side 2] + ATP [side 1] + H2O [side 1]
Mass and charge balanced. Transport between compartments.
Compounds:
- Gly Gln (MNXM1370108; biggM:gly_gln__L)
- H(+) (MNXM1; mnx:PROTON), H, charge 1, SMILES [H+]
- ADP (MNXM40333; chebi:456216), C10H12N5O10P2, charge -3, SMILES NC1=NC=NC2=C1N=CN2[C@@H]1O[C@H](COP(=O)([O-])OP(=O)([O-])[O-])[C@@H](O)[C@H]1O
- phosphate (MNXM9; chebi:43474), HO4P, charge -2, SMILES [H]OP(=O)([O-])[O-]
- ATP (MNXM3; chebi:30616), C10H12N5O13P3, charge -4, SMILES NC1=NC=NC2=C1N=CN2[C@@H]1O[C@H](COP(=O)([O-])OP(=O)([O-])OP(=O)([O-])[O-])[C@@H](O)[C@H]1O
- H2O (WATER; mnx:WATER), H2O, charge 0, SMILES [H]O[H]

The same reaction in each source database:
- BiGG: ADP C10H12N5O10P2 [cytosol] + H+ [cytosol] + Phosphate [cytosol] + Gly Gln C7H13N3O4 [cytosol] = ATP C10H12N5O13P3 [cytosol] + H2O H2O [cytosol] + Gly Gln C7H13N3O4 [extracellular]

Names: Dipeptide transport via ABC system gly gln

Source identifiers: BiGG DIPEPabc9
MetaNetX MNXR198943
